Signaling events mediated by VEGFR1 and VEGFR2 (part 4 of 4)
Source: NCI Pathway Interaction Database, through Pathway Commons. Organism: Homo sapiens.
These relations were computed from reaction records, so a cited paper may support only one of the underlying steps.

Network:
- Each of GAB1, HSP90AB1, PRKACA, PTPN11 controls production of L-citrulline, nitric oxide [PMID 10376602, 10376603, 10908731, 11029009, 11029403, 11044445 and 13 more].
- HSP90AA1 controls production of L-citrulline [PMID 10376602, 10376603, 10908731, 11029009, 11029403, 11044445 and 13 more]; nitric oxide [PMID 7526779, 8782602, 9173876, 10376602, 10376603, 10908731 and 22 more].
- NOS2 controls production of L-citrulline [PMID 10376602, 10376603, 10908731, 11029009, 11029403, 11044445 and 13 more]; nitric oxide [PMID 7526779, 7692964, 8782602, 8910438, 8975779, 9173876 and 89 more].
- NOS3 controls production of L-citrulline [PMID 7545544, 7558036, 10376602, 10376603, 10908731, 11029009 and 15 more]; nitric oxide [PMID 7515611, 7526779, 7545544, 7558036, 8782602, 9173876 and 42 more].
- Each of PLCB1, PLCB2, PLCB3 controls production of 1D-myo-inositol 1,4,5-trisphosphate [PMID 1319997, 1328213, 1708307, 2558572, 3144974, 7683662 and 35 more].
- PLCG1 controls production of 1D-myo-inositol 1,4,5-trisphosphate [PMID 1319997, 1708307, 2558572, 3144974, 7486687, 8050374 and 34 more].
- PLCG2 controls production of 1D-myo-inositol 1,4,5-trisphosphate [PMID 1319997, 1708307, 2558572, 3144974, 8125934, 8316840 and 28 more].
- Found in complexes with one another: HSP90AA1, ITGAV, ITGB3, KDR, VEGFA, VTN [PMID 1694173, 2478219, 7532190, 7691831, 8798654, 9256478 and 19 more].
- Found in complexes with one another: CDH5, CTNNA1, CTNNB1, IQGAP1, KDR, VEGFA [PMID 14993280, 17057644, 18662404, 25800053].
- Found in complexes with one another: FYN, KDR, NCK1, PAK2, VEGFA.
- Found in complexes with one another: FYN, KDR, NCK2, PAK2, VEGFA.
- Found in complexes with one another: KDR, SHB, SRC, VEGFA.
- Found in complexes with one another: DNM2, KDR, MYOF, VEGFA.
- Found in complexes with one another: CBL, KDR, VEGFA.
- Found in complexes with one another: FLT1, KDR, VEGFA.
- Found in complexes with one another: KDR, SH2D2A, VEGFA [PMID 13678960].
- Found in complexes with one another: HSP90AA1, PDPK1, SRC.
- Found in complexes with one another: HSP90AA1, NOS3 [PMID 11425855].
- Found in complexes with one another: GAB1, NOS3, PRKACA, PTPN11 [PMID 10871282].
- Found in complexes with one another: CAV1, NOS3 [PMID 11425855, 16807357, 17127434].
- Found in complexes with one another: HSP90AB1, NOS3.
- Found in complexes with one another: GAB1, GRB2 [PMID 15689573].
- Found in complexes with one another: PTK2, PXN [PMID 11113628, 11278329, 16849556, 24639526].
- Found in complexes with one another: PTK2, VCL [PMID 11113628, 29069646].
- Found in complexes with one another: GRB10, NEDD4.
- Found in complexes with one another: PIK3CA, PIK3R1 [PMID 10372961, 10508235, 11114738, 13678960, 14681455, 15689573 and 7 more].